Relations of Homo sapiens ODF1 in Comparative Toxicogenomics Database, through Pathway Commons
This database curates links between chemicals and genes. Its gene-to-gene pairs are inferred by rule, often only because both genes are linked to the same chemical, so the cited papers may not show a direct effect.

ODF1 is affected by CGP 52608 [PMID 28238834]; benzo[a]pyrene [PMID 27901495]; formaldehyde [PMID 27905399].
ODF1 is in a complex with RORA.